Type: synthetic organic

Targets:
1. A2A receptor [ADORA2A] (antagonist; pKd 8.7-9.1; human; PMID 11164377, 10927024)
2. A2B receptor [ADORA2B] (antagonist; pKd 6.5-7.9; human; PMID 11705449, 15194002, 10624567)

Ligand: [3H]ZM 241385